Organism: Daucus carota (Wild carrot)

Sub-pathway: acetoacetate and fumarate from L-phenylalanine
Step 3 of 6: 4-hydroxyphenylpyruvate dioxygenase, UniProt O23920, EC 1.13.11.27
  3-(4-hydroxyphenyl)pyruvate + O2 = homogentisate + CO2 [RHEA:16189]
  Cofactors: Fe cation
  Location: Cytoplasm

Pathway: L-phenylalanine degradation (amino-acid degradation) in Daucus carota (Wild carrot).
